Ortholog: caffeyl-CoA reductase-Etf complex subunit CarD
KEGG ortholog K22431
Symbol: carD
EC: 1.3.1.108

## Functional classification
  KEGG Orthology (KO) > Not Included in Pathway or Brite > Unclassified: metabolism > Enzymes with EC numbers
  Enzymes > 1. Oxidoreductases > 1.3  Acting on the CH-CH group of donors > 1.3.1  With NAD+ or NADP+ as acceptor > 1.3.1.108  caffeoyl-CoA reductase

## Cross-references
  COG: COG2086

## References
  Bertsch J et al. An electron-bifurcating caffeyl-CoA reductase. J Biol Chem 288:11304-11 (2013) doi:10.1074/jbc.M112.444919
